Organism: Escherichia coli K-12 MG1655
Location: Cell inner membrane; Multi-pass membrane protein
General function: Involved in transporter activity
Specific function: Aldohexuronate transport system

Pathways:
hexuronide and hexuronate degradation (PW000834)

Gene Ontology:
Component: cell part; integral to membrane; intrinsic to membrane; membrane part
Function: transporter activity
Process: establishment of localization; transmembrane transport; transport

References:
PMID 11258796, PMID 11206551

Protein: Hexuronate transporter (exuT, Z4446, UniProt P0AA79)